Lidocaine and tetracaine
KEGG drug D11553
Also called: Pliaglis (TN); Synera (TN)

[Properties]
* Component: Lidocaine, Tetracaine

[Efficacy]
* Analgesic (local, topical)

[Metabolism]
* Enzyme: CYP1A2; CYP3A4

[Class]
* Metabolizing enzyme substrate
* DG01892  CYP1A2 substrate
* DG01633  CYP3A/CYP3A4 substrate
* DG02913  CYP3A4 substrate

[Classification]
* USP drug classification > Anesthetics > Local Anesthetics > Lidocaine/ Tetracaine
* Drug groups > Metabolizing enzyme substrate > DG01892  CYP1A2 substrate
* Drug groups > Metabolizing enzyme substrate > DG01633  CYP3A/CYP3A4 substrate > DG02913  CYP3A4 substrate
* Drug metabolizing enzymes and transporters [br08309.html] > Drug metabolizing enzymes

[Comment]
* Lidocaine is metabolized by CYP1A2 with some contribution from CYP3A4.
* Product: D11553<US>

[Cross-references]
* CAS: 444093-81-6
* PubChem: 384585529
